An enzyme

Reaction:
- an acyl phosphate + sn-glycerol 3-phosphate = a 1-acyl-sn-glycerol 3-phosphate + phosphate

Reactions in KEGG:
- Acyl phosphate + sn-Glycerol 3-phosphate <=> 1-Acyl-sn-glycerol 3-phosphate + Orthophosphate (R12241)

Substrates:
- acyl phosphate; sn-glycerol 3-phosphate

Products:
- 1-acyl-sn-glycerol 3-phosphate; phosphate

Pathways:
- Glycerolipid metabolism (map00561)
- Glycerophospholipid metabolism (map00564)
- Metabolic pathways (map01100)

This enzyme is acyl phosphate:glycerol-3-phosphate acyltransferase.
EC 2.3.1.275
Class: Transferases > Acyltransferases > Transferring groups other than aminoacyl groups
Systematic name: acyl phosphoate:sn-glycerol 3-phosphate acyltransferase
Also called: plsY (gene name); G3P acyltransferase; GPAT; lysophosphatidic acid synthase; LPA synthase

Comment:
- The enzyme, found in bacteria, catalyses a step in the most widely distributed bacterial pathway for the initiation of phospholipid formation. The enzyme is membrane-bound.

Orthologs:
- acyl phosphate:glycerol-3-phosphate acyltransferase (plsY, K08591): E. coli plsY

History:
- EC 2.3.1.275 created 2018

References:
- Lu YJ et al. Acyl-phosphates initiate membrane phospholipid synthesis in Gram-positive pathogens. Mol Cell 23:765-72 (2006) PMID:16949372
- Yoshimura M et al. Involvement of the YneS/YgiH and PlsX proteins in phospholipid biosynthesis in both Bacillus subtilis and Escherichia coli. BMC Microbiol 7:69 (2007) PMID:17645809
- Lu YJ et al. Topology and active site of PlsY: the bacterial acylphosphate:glycerol-3-phosphate acyltransferase. J Biol Chem 282:11339-46 (2007) PMID:17308305
- Hara Y et al. Involvement of PlsX and the acyl-phosphate dependent sn-glycerol-3-phosphate acyltransferase PlsY in the initial stage of glycerolipid synthesis in Bacillus subtilis. Genes Genet Syst 83:433-42 (2008) PMID:19282621
